PDK1 and MTOR-mediated activation of AKT1 (Human)
Organism: Homo sapiens
Type: Gene Ontology causal activity model

Steps, upstream to downstream:
1. protein kinase activity, enabled by PDK1 [direct assay: PMID 17683942]
   input: AKT1 [PMID 9427642]
   occurs in: plasma membrane [PMID 9637919]
   part of: phosphatidylinositol 3-kinase/protein kinase B signal transduction [PMID 9427642]
   directly positively regulates (+) step 3 (AKT1 protein serine/threonine kinase activity) [direct assay: PMID 17683942]

2. protein serine/threonine kinase activity, enabled by MTOR [direct assay: PMID 26584640]
   input: AKT1 [PMID 29424687]
   occurs in: plasma membrane [PMID 21867682]
   part of: phosphatidylinositol 3-kinase/protein kinase B signal transduction [PMID 29424687]
   directly positively regulates (+) step 3 (AKT1 protein serine/threonine kinase activity) [direct assay: PMID 26584640]

3. protein serine/threonine kinase activity, enabled by AKT1 [direct assay: PMID 10102273]
   occurs in: plasma membrane [PMID 19203586]
   part of: phosphatidylinositol 3-kinase/protein kinase B signal transduction [PMID 21321938]

Gene products: AKT1, MTOR, PDK1